Reaction: 2,2,6,9-tetramethyl-3,6-dihydro-2H-1-benzoxocine-3,8-diol = (E)-gamma-bisabolene
Not balanced or not checked.
Compounds:
- 2,2,6,9-tetramethyl-3,6-dihydro-2H-1-benzoxocine-3,8-diol (MNXM468539; seedM:cpd28807)
- (E)-gamma-bisabolene (MNXM4924; chebi:49239), C15H24, charge 0, SMILES CC(C)=CCC/C(C)=C1/CC=C(C)CC1

The same reaction in each source database:
- ModelSEED: (E)-gamma-Bisabolene = 2,2,6,9-tetramethyl-3,6-dihydro-2H-1-benzoxocine-3,8-diol

Names: RXN-9253.c

Source identifiers: ModelSEED rxn28454
MetaNetX MNXR178316
